Organism: Homo sapiens
Source: CollecTRI
Content: signed transcription factor to target gene interactions collected from curated and text-mined resources

Targets with no sign in the literature, counted as activated by default (1):
- CDKN2A (cyclin dependent kinase inhibitor 2A): HTRI; PMID 19340300

Transcription factor: ZNF417 (zinc finger protein 417)
